References for The TMEM70 (TMEM70) Family (TC 8.A.96)

Bahri, H., J. Buratto, M. Rojo, J.P. Dompierre, B. Salin, C. Blancard, S. Cuvellier, M. Rose, A.B.A. Elgaaied, E. Tetaud, J.P. di Rago, A. Devin, and S. Duvezin-Caubet. (2020). TMEM70 forms oligomeric scaffolds within mitochondrial cristae promoting in situ assembly of mammalian ATP synthase proton channel. Biochim. Biophys. Acta. Mol. Cell Res 118942. [Epub: Ahead of Print]
Carroll, J., J. He, S. Ding, I.M. Fearnley, and J.E. Walker. (2021). TMEM70 and TMEM242 help to assemble the rotor ring of human ATP synthase and interact with assembly factors for complex I. Proc. Natl. Acad. Sci. USA 118:.
El-Hattab, A.W. and F. Scaglia. (2016). Mitochondrial Cardiomyopathies. Front Cardiovasc Med 3: 25.
Havlíčková Karbanová, V., A. Cížková Vrbacká, K. Hejzlarová, H. Nůsková, V. Stránecký, A. Potocká, S. Kmoch, and J. Houštěk. (2012). Compensatory upregulation of respiratory chain complexes III and IV in isolated deficiency of ATP synthase due to TMEM70 mutation. Biochim. Biophys. Acta. 1817: 1037-1043.
He, S., G. Tan, Q. Liu, K. Huang, J. Ren, X. Zhang, X. Yu, P. Huang, and C. An. (2011). The LSD1-interacting protein GILP is a LITAF domain protein that negatively regulates hypersensitive cell death in Arabidopsis. PLoS One 6: e18750.
Houstek, J., S. Kmoch, and J. Zeman. (2009). TMEM70 protein - a novel ancillary factor of mammalian ATP synthase. Biochim. Biophys. Acta. 1787: 529-532.
Kovalčíková, J., M. Vrbacký, P. Pecina, K. Tauchmannová, H. Nůsková, V. Kaplanová, A. Brázdová, L. Alán, J. Eliáš, K. Čunátová, V. Kořínek, R. Sedlacek, T. Mráček, and J. Houštěk. (2019). TMEM70 facilitates biogenesis of mammalian ATP synthase by promoting subunit c incorporation into the rotor structure of the enzyme. FASEB J. fj201900685RR. [Epub: Ahead of Print]
Mizukami, S., Y. Watanabe, K. Nakajima, Y. Hasegawa-Baba, M. Jin, T. Yoshida, and M. Shibutani. (2017). Downregulation of TMEM70 in Rat Liver Cells After Hepatocarcinogen Treatment Related to the Warburg Effect in Hepatocarcinogenesis Producing GST-P-Expressing Proliferative Lesions. Toxicol Sci 159: 211-223.